# Hellebrigenin
KEGG compound C16969
Also called: Bufotalidin; (3beta,5beta)-3,5,14-Trihydroxy-19-oxobufa-20,22-dienolide

Properties
* Formula: C24H32O6
* Exact mass: 416.2199
* Mol weight: 416.51

Classification
* Compounds with biological roles > Steroids > 24-Carbon atoms > Bufanolide derivatives
* Lipids > ST  Sterol lipids > ST01 Sterols > ST0113 Bufanolides and derivatives

Cross-references
* CAS: 465-90-7
* PubChem: 96023455
* LIPIDMAPS: LMST01130004
* KNApSAcK: C00033905
* NIKKAJI: J12.117G
